Tmem143 (MGI:MGI:1917459)
GO-CAM causal activity model. Organism: Mus musculus.

Annotated activities:
- Tmem143 has no recorded molecular function [no data found: GO_REF:0000015]
- Tmem143 acts causally upstream of or within hematopoietic progenitor cell differentiation [mutant phenotype: PMID 24029230]
Other statements:
- Tmem143 (located in mitochondrion) [high throughput direct assay: PMID 18614015]